Organism: Clostridium difficile 630
Source: RegPrecise 3
Regulator type: RNA regulatory element
Size: 6 genes in 3 operons
Method: comparative genomics reconstruction; positions are relative to the first gene's start codon

Regulated operons:
- ribD-ribE-ribBA-ribH. Element: ACTTAATCTTCGGGG... at -254 (score 118.8). Genes: ribD (CD1700): Diaminohydroxyphosphoribosylaminopyrimidine deaminase (EC 3.5.4.26) / 5-amino-6-(5-phosphoribosylamino)uracil reductase (EC 1.1.1.193); ribE (CD1699): Riboflavin synthase alpha chain (EC 2.5.1.9); ribBA (CD1698): 3,4-dihydroxy-2-butanone 4-phosphate synthase / GTP cyclohydrolase II (EC 3.5.4.25); ribH (CD1697): 6,7-dimethyl-8-ribityllumazine synthase (EC 2.5.1.9).
- ribZ. Element: TTTTTCTTCATAAAC... at -289 (score 97.5). Genes: ribZ (CD3299): Riboflavin transporter, COG2814 family.
- ribU. Element: AAGATCTTCGGGGCA... at -268 (score 123.2). Genes: ribU (CD0147): Substrate-specific component RibU of riboflavin ECF transporter.

Regulon: FMN regulon
Biological process: Riboflavin biosynthesis
Effector: Flavin mononucleotide
Regulator family: RF00050
Regulog: FMN - Clostridiaceae
